# Centriolar satellite;Cytosol
Organism: Homo sapiens
Source: HPA subcellular, main location

Members (13):
- ATP11B, GKAP1, KIF5B, KLC3, LATS2, MAP3K11, MCF2L2, MDM1, RAB3IL1, SHD, SPAG9, TACC3, ZNF408